MNXR173284: GDP-glucose:D-glucose-6-phosphate 1-alpha-D-glucosyltransferase

Reaction: GDP (MNXM1103285) + H(+) (MNXM1) + alpha,alpha-trehalose 6-phosphate (MNXM448) = beta-D-glucose 6-phosphate (MNXM1105856) + GDP-alpha-D-glucose (MNXM731345)
Mass and charge balanced.
Compounds:
- GDP (MNXM1103285; chebi:58189), C10H12N5O11P2, charge -3, SMILES NC1=NC2=C(N=CN2[C@@H]2O[C@H](COP(=O)([O-])OP(=O)([O-])[O-])[C@@H](O)[C@H]2O)C(=O)N1
- H(+) (MNXM1; mnx:PROTON), H, charge 1, SMILES [H+]
- alpha,alpha-trehalose 6-phosphate (MNXM448; chebi:58429), C12H21O14P, charge -2, SMILES O=P([O-])([O-])OC[C@H]1O[C@H](O[C@H]2O[C@H](CO)[C@@H](O)[C@H](O)[C@H]2O)[C@H](O)[C@@H](O)[C@@H]1O
- beta-D-glucose 6-phosphate (MNXM1105856; chebi:58247), C6H11O9P, charge -2, SMILES O=P([O-])([O-])OC[C@H]1O[C@@H](O)[C@H](O)[C@@H](O)[C@@H]1O
- GDP-alpha-D-glucose (MNXM731345; chebi:62230), C16H23N5O16P2, charge -2, SMILES NC1=NC2=C(N=CN2[C@@H]2O[C@H](COP(=O)([O-])OP(=O)([O-])O[C@H]3O[C@H](CO)[C@@H](O)[C@H](O)[C@H]3O)[C@@H](O)[C@H]2O)C(=O)N1
EC numbers: 2.4.1.36 (alpha,alpha-trehalose-phosphate synthase (GDP-forming))

The same reaction in each source database:
- ModelSEED rxn15311 (GDP-glucose:D-glucose-6-phosphate 1-alpha-D-glucosyltransferase; R06125): GDP-glucose + beta-D-Glucose 6-phosphate = GDP + Trehalose 6-phosphate
